# Serine/threonine-protein phosphatase PP2A variant 1
Organism: Saccharomyces cerevisiae S288C
Complex Portal accession: CPX-1856
Also called: Serine/threonine-protein phosphatase 2A; Protein phosphatase 2A; Serine/threonine-protein phosphatase PP2A; Protein phosphatase PP2A
Assembly: Heterotrimer

A serine/threonine phosphatase, the activity of the catalytic subunit of which is highly regulated by members of a family of regulatory subunits, which determine the substrate specificity, (sub)cellular localization and catalytic activity of the PP2A holoenzymes. The catalytic subunits are subject to two types of post-translational modification, phosphorylation and methylation, which are also thought to be important regulatory devices.

Gene Ontology: protein phosphatase type 2A complex (GO:0000159); protein serine/threonine phosphatase activity (GO:0004722)

Components:
- manganese(2+) (CHEBI:29035), 2 copies
- PPH21 (Serine/threonine-protein phosphatase PP2A-1 catalytic subunit, UniProt P23594), 1 copy
- TPD3 (Protein phosphatase PP2A regulatory subunit A, UniProt P31383), 1 copy
- CDC55 (Protein phosphatase PP2A regulatory subunit B, UniProt Q00362), 1 copy

EC: 3.1.3.16
Rhea reactions: RHEA:20629, RHEA:47004
Evidence: physical interaction evidence used in manual assertion (ECO:0000353); intact:EBI-2271265
References: PMID 10329624